Ciliberto2003_Swe1Network (BioModels MODEL0913285268)

Publication: PMID 14691135

This a model from the article:
Mathematical model of the morphogenesis checkpoint in budding yeast.
Ciliberto A, Novak B, Tyson JJ. J Cell Biol 2003 Dec 22;163(6):1243-54 14691135 ,
Abstract:
The morphogenesis checkpoint in budding yeast delays progression through the cell cycle in response to stimuli that prevent bud formation. Central to the checkpoint mechanism is Swe1 kinase: normally inactive, its activation halts cell cycle progression in G2. We propose a molecular network for Swe1 control, based on published observations of budding yeast and analogous control signals in fission yeast. The proposed Swe1 network is merged with a model of cyclin-dependent kinase regulation, converted into a set of differential equations and studied by numerical simulation. The simulations accurately reproduce the phenotypes of a dozen checkpoint mutants. Among other predictions, the model attributes a new role to Hsl1, a kinase known to play a role in Swe1 degradation: Hsl1 must also be indirectly responsible for potent inhibition of Swe1 activity. The model supports the idea that the morphogenesis checkpoint, like other checkpoints, raises the cell size threshold for progression from one phase of the cell cycle to the next.
This model was taken from the CellML repository and automatically converted to SBML.
The original model was: Ciliberto A, Novak B, Tyson JJ. (2003) - version03
The original CellML model was created by:
Lloyd, Catherine, May
The University of Auckland
The Bioengineering Institute


Rules and equations
- d(Clb2)/dt = ks_clb * (epsilon + Mcm_a) * M / (1 + M / Jm) + kmih * PClb2 + kdiss * Trim + (kd_sic + kd_sic_1 * Cln + kd_sic_2 * Clb2) * Trim - ((kd_clb_1 + kd_clb_2 * Cdh1_a + kd_clb_3 * Cdc20_a) * Clb2 + kswe * Clb2 + kass * Sic1 * Clb2)
- d(PClb2)/dt = kswe * Clb2 + kdiss * PTrim + (kd_sic + kd_sic_1 * Cln + kd_sic_2 * Clb2) * PTrim - ((kd_clb_1 + kd_clb_2 * Cdh1_a + kd_clb_3 * Cdc20_a) * PClb2 + kmih * PClb2 + kass * Sic1 * PClb2)
- d(Trim)/dt = kass * Sic1 * Clb2 + kmih * PTrim - (kdiss * Trim + (kd_sic + kd_sic_1 * Cln + kd_sic_2 * Clb2) * Trim + (kd_clb_1 + kd_clb_2 * Cdh1_a + kd_clb_3 * Cdc20_a) * Trim + kswe * Trim)
- d(PTrim)/dt = kswe * Trim + kass * Sic1 * PClb2 - (kdiss * PTrim + (kd_sic + kd_sic_1 * Cln + kd_sic_2 * Clb2) * PTrim + (kd_clb_1 + kd_clb_2 * Cdh1_a + kd_clb_3 * Cdc20_a) * PTrim + kmih * PTrim)
- d(Mcm_a)/dt = (-ki_mcm) * Mcm_a / (Ji_mcm + Mcm_a) + ka_mcm * Mcm * Clb2 / (Ja_mcm + Mcm)
- d(Sic1)/dt = ks_sic + kdiss * (PTrim + Trim) + (kd_clb_1 + kd_clb_2 * Cdh1_a + kd_clb_3 * Cdc20_a) * (PTrim + Trim) - ((kd_sic + kd_sic_1 * Cln + kd_sic_2 * Clb2) * Sic1 + kass * Sic1 * (Clb2 + PClb2))
- d(Mih1_a)/dt = (-Vi_mih) * Mih1_a / (Ji_mih + Mih1_a) + Va_mih * Clb2 * Mih1 / (Ja_mih + Mih1)
- d(IE_a)/dt = (-ki_ie) * IE_a / (Ji_ie + IE_a) + ka_ie * Clb2 * IE / (Ja_ie + IE)
- d(Cdc20_a)/dt = ka_cdc20 * IE_a * Cdc20 / (Ja_cdc20 + Cdc20) - (ki_cdc20 * Cdc20_a / (Ji_cdc20 + Cdc20_a) + kd_cdc20 * Cdc20_a)
- d(Cdc20)/dt = ks_cdc20_1 + ks_cdc20_2 * Clb2^4 / (Js_cdc20^4 + Clb2^4) + ki_cdc20 * Cdc20_a / (Ji_cdc20 + Cdc20_a) - (ka_cdc20 * IE_a * Cdc20 / (Ja_cdc20 + Cdc20) + kd_cdc20 * Cdc20)
- d(Cdh1_a)/dt = (-(ki_cdh * Clb2 + ki_cdh_1 * Cln)) * Cdh1_a / (Ji_cdh + Cdh1_a) + (ka_cdh_1 + ka_cdh_2 * Cdc20_a) * Cdh1 / (Ja_cdh + Cdh1)
- d(Cln)/dt = ks_cln * SBF_a - kd_cln * Cln
- d(SBF_a)/dt = (-(ki_sbf_1 + ki_sbf_2 * Clb2)) * SBF_a / (Ji_sbf + SBF_a) + (ka_sbf_1 * M + ka_sbf_2 * Cln) * SBF / (Ja_sbf + SBF)
- d(Swe1)/dt = ks_swe * SBF_a + ks_sweC + khsl1r * Swe1M + Va_wee * PSwe1 / (Ja_wee + PSwe1) - (khsl1 * BUD * Swe1 + Vi_wee * Clb2 * Swe1 / (Ji_wee + Swe1) + kd_swe_1 * Swe1)
- d(PSwe1)/dt = khsl1r * PSwe1M + Vi_wee * Swe1 * Clb2 / (Ji_wee + Swe1) - (khsl1 * BUD * PSwe1 + Va_wee * PSwe1 / (Ja_wee + PSwe1) + kd_swe_1 * PSwe1)
- d(Swe1M)/dt = khsl1 * BUD * Swe1 + Va_wee * PSwe1M / (Ja_wee + PSwe1M) - (khsl1r * Swe1M + Vi_wee * Clb2 * Swe1M / (Ji_wee + Swe1M) + kd_swe_1 * Swe1M)
- d(PSwe1M)/dt = khsl1 * BUD * PSwe1 + Vi_wee * Clb2 * Swe1M / (Ji_wee + Swe1M) - (khsl1r * PSwe1M + Va_wee * PSwe1M / (Ja_wee + PSwe1M) + kd_swe_2 * PSwe1M)
- d(BE)/dt = ks_bud * Cln - kd_bud * BE
- d(M)/dt = mu * M
- IE = IE_total - IE_a
- Cdh1 = Cdh1_total - Cdh1_a
- Mih1 = Mih1_total - Mih1_a
- Mcm = Mcm_total - Mcm_a
- SBF = SBF_total - SBF_a
- Swe1_total = Swe1 + PSwe1 + Swe1M + PSwe1M
- BUD = {0 if BE <= 0.6 and Clb2 < 0.2; otherwise 1}
- kmih = kmih_1 * Mih1_a + kmih_2 * Mih1
- kswe = kswe_1 * Swe1 + kswe_2 * Swe1M + kswe_3 * PSwe1

Parameters
Clb2 = 0.184; epsilon = 0.5; Jm = 10; ks_clb = 0.015 first order rate constant; PClb2 = 0; Trim = 0.084; PTrim = 0; Mcm_a = 0.933; Ji_mcm = 0.1; Ja_mcm = 0.1; ki_mcm = 0.15 first order rate constant; ka_mcm = 1 first order rate constant
Sic1 = 0.003; ks_sic = 0.1 first order rate constant; Mih1_a = 0.808; Ji_mih = 0.1; Ja_mih = 0.1; Vi_mih = 0.3 first order rate constant; Va_mih = 1 first order rate constant; IE_a = 0.522; Ji_ie = 0.01; Ja_ie = 0.01; ki_ie = 0.04 first order rate constant; ka_ie = 0.1 first order rate constant
Cdc20_a = 1.438; Cdc20 = 1.172; ks_cdc20_1 = 0.005 first order rate constant; ks_cdc20_2 = 0.3 first order rate constant; Js_cdc20 = 0.3; Cdh1_a = 0.993; Ji_cdh = 0.01; Ja_cdh = 0.01; ki_cdh = 35 first order rate constant; ka_cdh_1 = 1 first order rate constant; ki_cdh_1 = 2 first order rate constant; ka_cdh_2 = 10 first order rate constant
Cln = 0.054; ks_cln = 0.1 first order rate constant; kd_cln = 0.1 first order rate constant; SBF_a = 0.124; Ji_sbf = 0.01; Ja_sbf = 0.01; ki_sbf_1 = 1 first order rate constant; ka_sbf_1 = 1 first order rate constant; ki_sbf_2 = 2 first order rate constant; ka_sbf_2 = 0 first order rate constant; Swe1 = 0; ks_swe = 0.0025 first order rate constant
ks_sweC = 0 first order rate constant; PSwe1 = 0; Swe1M = 0.018; PSwe1M = 0.013; kd_swe_2 = 0.05 first order rate constant; BE = 0; ks_bud = 0.1 first order rate constant; kd_bud = 0.1 first order rate constant; M = 0.802; mu = 0.005 first order rate constant; IE_total = 1; Cdh1_total = 1
Mih1_total = 1; Mcm_total = 1; SBF_total = 1; Ji_cdc20 = 0.001; Ja_cdc20 = 0.001; ki_cdc20 = 0.25 first order rate constant; kd_cdc20 = 0.1 first order rate constant; ka_cdc20 = 1 first order rate constant; khsl1 = 1 first order rate constant; khsl1r = 0.01 first order rate constant; kd_swe_1 = 0.007 first order rate constant; Ji_wee = 0.05
Ja_wee = 0.05; Vi_wee = 1 first order rate constant; Va_wee = 0.3 first order rate constant; kd_clb_1 = 0.015 first order rate constant; kd_clb_2 = 1 first order rate constant; kd_clb_3 = 0.1 first order rate constant; kass = 300 first order rate constant; kdiss = 0.1 first order rate constant; kd_sic = 0.01 first order rate constant; kd_sic_1 = 1 first order rate constant; kd_sic_2 = 3 first order rate constant; kswe_1 = 2 first order rate constant
kswe_2 = 0.01 first order rate constant; kswe_3 = 0.2 first order rate constant; kmih_1 = 5 first order rate constant; kmih_2 = 0.5 first order rate constant